Equation: L-proline + 2-oxoglutarate + O2 = cis-3-hydroxy-L-proline + succinate + CO2
Participants:
- L-proline [L-proline zwitterion]: CHEBI:60039; formula C5H9NO2, charge 0; SMILES O=C([O-])[C@@H]1CCC[NH2+]1
- 2-oxoglutarate [2-oxoglutarate(2−)]: CHEBI:16810; formula C5H4O5, charge -2; SMILES O=C([O-])CCC(=O)C(=O)[O-]
- O2 [dioxygen]: CHEBI:15379; formula O2, charge 0; SMILES O=O
- cis-3-hydroxy-L-proline [cis-3-hydroxy-L-proline zwitterion]: CHEBI:60041; formula C5H9NO3, charge 0; SMILES O=C([O-])[C@H]1[NH2+]CC[C@H]1O
- succinate [succinate(2−)]: CHEBI:30031; formula C4H4O4, charge -2; SMILES O=C([O-])CCC(=O)[O-]
- CO2 [carbon dioxide]: CHEBI:16526; formula CO2, charge 0; SMILES O=C=O
Reaction SMILES (left to right): O=C([O-])[C@@H]1CCC[NH2+]1.O=C([O-])CCC(=O)C(=O)[O-].O=O>>O=C([O-])[C@H]1[NH2+]CC[C@H]1O.O=C([O-])CCC(=O)[O-].O=C=O
Status: approved, chemically balanced.

Enzymes curated in Swiss-Prot (2 proteins, 1 organisms):
- Streptomyces sp: (O09345; experimental); (P96010; experimental; PMID:9294421)

Literature: PMID:11737217, PMID:16535329, PMID:9294421

Enzyme classification: EC 1.14.11.28, proline 3-hydroxylase
Gene Ontology function: GO:0033763 proline 3-hydroxylase activity
Cross-references: MetaCyc 1.14.11.28-RXN; KEGG R09572
Comment: "Cloning of an isozyme of proline 3-hydroxylase and its purification from recombinant Escherichia coli." Shibasaki T., Mori H., Ozaki A. Biotechnol. Lett. 22:1967-1973(2000)
Rhea entry RHEA:20265.
